Organism: Homo sapiens

Regulation collected from pathway and interaction resources:
- HDC (Histidine decarboxylase) activates [this gene product] [CellTalkDB, Fantom5, HPMR, Wang, iTALK; PMID 32196115, 1768863]
- HDC complex acts on [this gene product] [CellChatDB, CellPhoneDB; PMID 10444208, 35378699]
- 774 acts on [this gene product] [CancerDrugsDB, Guide2Pharma; PMID 10869375, 11090094, 11179434, 11284713, 12393057, 14640553]

Intercellular roles and location: cell surface, extracellular, plasma membrane, plasma membrane transmembrane, receptor, transmembrane

Target: HRH3
Identifier: Q9Y5N1
Protein name: Histamine H3 receptor